formate(in) + chloride(out) = formate(out) + chloride(in)
Rhea reaction RHEA:72267

Left side:
- formate (inside): CHEBI:15740; formula CHO2, charge -1; SMILES O=C[O-]
- chloride (outside): CHEBI:17996; formula Cl, charge -1; SMILES [Cl-]
Right side:
- formate (outside): CHEBI:15740; formula CHO2, charge -1; SMILES O=C[O-]
- chloride (inside): CHEBI:17996; formula Cl, charge -1; SMILES [Cl-]
Reaction SMILES (left to right): [H]C(=O)[O-].[Cl-]>>[H]C(=O)[O-].[Cl-]
Status: approved, transport across a membrane, chemically balanced.

Enzymes curated in Swiss-Prot (4 proteins, 3 organisms):
- Homo sapiens (Human): SLC26A4, Pendrin (O43511; experimental; PMID:10644529)
- Mus musculus (Mouse): Slc26a6, Solute carrier family 26 member 6 (Q8CIW6; experimental; PMID:11459928, PMID:12217875, PMID:15203903, PMID:17151144); Slc26a4, Pendrin (Q9R155; by similarity)
- Rattus norvegicus (Rat): Slc26a4, Pendrin (Q9R154; experimental; PMID:11208611)

Literature: PMID:12119287, PMID:21282402, PMID:10644529
